PCDHGB4
Type: protein
Organism: Homo sapiens
Identifier: Q9UN71
Protein name: Protocadherin gamma-B4

Curated causal relations that act on it:
PCDHA10 (Protocadherin alpha-10) up-regulates the activity of PCDHGB4 by binding.
  Evidence (PMID 16697637; Homo sapiens, central nervous system): The clustered protocadherins comprise the largest subfamily of the cadherin superfamily and are predominantly expressed in the nervous system. Pcdh-alpha proteins interact with beta1-integrin to promote cell adhesion. They also form oligomers with Pcdh-gamma proteins at the same membrane sites.

PCDHA2 (Protocadherin alpha-2) up-regulates the activity of PCDHGB4 by binding.
  Evidence (PMID 16697637; Homo sapiens, central nervous system): The clustered protocadherins comprise the largest subfamily of the cadherin superfamily and are predominantly expressed in the nervous system. Pcdh-alpha proteins interact with beta1-integrin to promote cell adhesion. They also form oligomers with Pcdh-gamma proteins at the same membrane sites.